PaaR - Burkholderia
Burkholderia, RegPrecise 3

Biological process: Phenylacetic acid degradation
Effector: Phenylacetyl-CoA
Regulator family: TetR
Regulator type: Transcription factor
Regulation mode: repressor
Genomes: Burkholderia mallei ATCC 23344 (13 genes); Burkholderia xenovorans LB400 (13 genes); Burkholderia vietnamiensis G4 (16 genes); Burkholderia pseudomallei K96243 (13 genes); Burkholderia cepacia AMMD (16 genes); Burkholderia phymatum STM815 (13 genes); Burkholderia sp. 383 (16 genes); Burkholderia glumae BGR1 (12 genes)
Most common sites: ATTAACCGACCGGTCGGTTGGT, TCCGACCAACCGGTCGGTTAAT, ATTAACCGACCGGTTGGTCGGA, ATCTACCGACCGGTCGGTTTAT, ATTAACCGACCGGACGGTTGGT, TCCGACTAACCGGTCGGTTAAT

Regulated gene orthologs, most conserved first:
- paaZ (Aldehyde dehydrogenase (EC 1.2.1.3), PaaZ): 8 of 8 genomes (BMAA0543, Bxe_A0470, Bcep1808_0520, BPSL3041, Bamb_0448, Bphy_2689, Bcep18194_A3630, bglu_1g04490)
- paaF (Enoyl-CoA hydratase (EC 4.2.1.17)): 8 of 8 genomes (BMAA0541, Bxe_A0468, Bcep1808_0518, BPSL3043, Bamb_0446, Bphy_2691, Bcep18194_A3628, bglu_1g04480)
- paaY (thioesterase superfamily protein): 8 of 8 genomes (BMAA0539.1, Bxe_A0467, Bcep1808_0517, BPSL3044, Bamb_0445, Bphy_2692, Bcep18194_A3627, bglu_1g04470)
- paaK (Phenylacetate-coenzyme A ligase (EC 6.2.1.30)): 8 of 8 genomes (BMAA0539, Bxe_A0466, Bcep1808_0516, BPSL3045, Bamb_0444, Bphy_2693, Bcep18194_A3626, bglu_1g04460)
- paaG (Enoyl-CoA hydratase (EC 4.2.1.17)): 8 of 8 genomes (BMAA0544, Bxe_A0471, Bcep1808_0521, BPSL3040, Bamb_0449, Bphy_2688, Bcep18194_A3631, bglu_1g04500)
- paaA (Phenylacetate-CoA oxygenase, PaaA subunit): 8 of 8 genomes (BMA2573, Bxe_A0295, Bcep1808_0312, BPSL3230, Bamb_0249, Bphy_2857, Bcep18194_A3429, bglu_1g02410)
- paaB (Phenylacetate-CoA oxygenase, PaaB subunit): 8 of 8 genomes (BMA2574, Bxe_A0294, Bcep1808_0311, BPSL3231, Bamb_0248, Bphy_2858, Bcep18194_A3428, bglu_1g02400)
- paaC (Phenylacetate-CoA oxygenase, PaaC subunit): 8 of 8 genomes (BMA2575, Bxe_A0293, Bcep1808_0310, BPSL3232, Bamb_0247, Bphy_2859, Bcep18194_A3427, bglu_1g02390)
- paaD (Phenylacetate-CoA oxygenase, PaaD subunit): 8 of 8 genomes (BMA2576, Bxe_A0292, Bcep1808_0309, BPSL3233, Bamb_0246, Bphy_2860, Bcep18194_A3426, bglu_1g02380)
- paaE (Probable phenylacetic acid degradation NADH oxidoreductase paaE (EC 1.-.-.-)): 8 of 8 genomes (BMA2577, Bxe_A0291, Bcep1808_0308, BPSL3234, Bamb_0245, Bphy_2861, Bcep18194_A3425, bglu_1g02370)
- paaW (Protein of unknown function DUF3658/DUF1835): 8 of 8 genomes (BMA2578, Bxe_A0290, Bcep1808_0307, BPSL3235, Bamb_0244, Bphy_2862, Bcep18194_A3424, bglu_1g02360)
- paaR (Transcriptional regulator of phenylacetic acid degradation, TetR family): 8 of 8 genomes (BMA2579, Bxe_A0289, Bcep1808_0306, BPSL3236, Bamb_0243, Bphy_2863, Bcep18194_A3423, bglu_1g02350)
- paaJ (Beta-ketoadipyl CoA thiolase (EC 2.3.1.-)): 7 of 8 genomes (BMAA0542, Bxe_A0469, Bcep1808_0519, BPSL3042, Bamb_0447, Bphy_2690, Bcep18194_A3629)
- paaH (3-hydroxybutyryl-CoA dehydrogenase (EC 1.1.1.157)): 3 of 8 genomes (Bcep1808_5069, Bamb_3960, Bcep18194_B1317)
- paaK2 (Phenylacetate-coenzyme A ligase (EC 6.2.1.30)): 3 of 8 genomes (Bcep1808_5068, Bamb_3959, Bcep18194_B1318)
- paaF2 (Enoyl-CoA hydratase (EC 4.2.1.17)): 3 of 8 genomes (Bcep1808_5067, Bamb_3958, Bcep18194_B1319)
